Protein: IRS2 (insulin receptor substrate 2)
Organism: Homo sapiens
Source: PhosphoSitePlus regulatory sites
Protein type: Adaptor/scaffold; Motility/polarity/chemotaxis
UniProt: Q9Y4H2

Modified sites with a known effect (10):
- S306 phosphorylation: EFRPRSKsQSSGSSA | function: intracellular localization | note: disassociation of IRS2 from plasma membrane to cytosol;  limits PM-associated PI3K and PIP3 synthesis | PMID 34253290
- S365 phosphorylation: SCRVRTAsEGDGGAA | function: activity, inhibited | PMID 34731634
- S388 phosphorylation: RPVSVAGsPLSPGPV | function: activity, inhibited | PMID 34731634
- S391 phosphorylation: SVAGSPLsPGPVRAP | function: activity, inhibited | PMID 34731634
- S577 phosphorylation: GLRKRTYsLTTPARQ | function: intracellular localization | note: disassociation of IRS2 from plasma membrane to cytosol;  limits PM-associated PI3K and PIP3 synthesis | PMID 34253290
- Y675 phosphorylation: GSCRSDDyMPMSPAS | function: molecular association, regulation | protein binding: PIK3C2A (induced) | PMID 30459283
- S679 phosphorylation: SDDYMPMsPASVSAP | function: activity, inhibited | PMID 34731634
- Y823 phosphorylation: CGGDSDQyVLMSSPV | function: activity, induced | PMID 34731634
- Y978 phosphorylation: QRSPLSDyMNLDFSS | function: molecular association, regulation | protein binding: PIK3C2A (induced) | PMID 30459283
- S1100 phosphorylation: PEAARVAsPTSGVKR | process: cell growth, inhibited | note: induces immunogenicity, phospho-peptidesfor  T-cell  recognition showed some control of tumor growth in vivo | PMID 25297629
